Organism: Various betaproteobacteria
Source: RegPrecise 3
Regulator type: Transcription factor
Regulation mode: activator
Genomes: Thiobacillus denitrificans (3 genes); Nitrosomonas europaea ATCC 19718 (5 genes)
Most common sites: ACTCCGTACATAACTACGGAAA, ACTCCGTACATGACTACGGAAG

Regulated gene orthologs, most conserved first:
- merT (Mercury uptake inner membane protein): 2 of 2 genomes (Tbd_1339, NE0842)
- merP (Periplasmic mercury (+2) binding protein): 2 of 2 genomes (Tbd_1340, NE0841)
- merA (Mercuric ion reductase (EC 1.16.1.1)): 2 of 2 genomes (Tbd_1341, NE0839)
- merC (Mercury uptake inner membane protein): 1 of 2 genomes (NE0840)
- merD (Mercuric resistance operon coregulator): 1 of 2 genomes (NE0838)

Regulog: MerR - Various betaproteobacteria
Biological process: Mercury resistance
Effector: Mercury ion, (Hg2+)
Regulator family: MerR
